Target: TFR2
Organism: Homo sapiens
Identifier: Q9UP52
Protein name: Transferrin receptor protein 2

Regulation collected from pathway and interaction resources:
- RGMA (Repulsive guidance molecule A) acts on TFR2 [CellTalkDB; PMID 22728873]
- TF (Serotransferrin) acts on TFR2 [CellPhoneDB, CellTalkDB, Cellinker, Fantom5, HPRD, Ramilowski2015, STRING, connectomeDB2020, iTALK; PMID 11027676]
- GATA2 (Endothelial transcription factor GATA-2) induces transcription of TFR2 [ORegAnno, DoRothEA confidence D; PMID 22951020]
- Binding partners, no direction known: HFE [HINT, HPMR, HPRD, InnateDB, KEGG; PMID 10638746, 19254567, 16893896, 9465039]

Intercellular roles and location: adhesion, cell adhesion, cell surface, extracellular, intracellular, plasma membrane, plasma membrane transmembrane, receptor, transmembrane, transmembrane predicted